A compound

## Properties
  Formula: C8H14N2O4R2

## Reactions
  Acetyl-CoA + 2-Deoxystreptamine antibiotic <=> CoA + this compound (R04348, EC 2.3.1.81)

This compound is N3-Acetyl-2-deoxystreptamine antibiotic.
KEGG compound C04504
Also called: N3'-Acetyl-2-deoxystreptamine antibiotic

## Comment
  Generic compound in reaction hierarchy

## Cross-references
  PubChem: 7118
  ChEBI: 16844
